# TPP - Francisellaceae

Organism: Francisellaceae
Source: RegPrecise 3
Regulator type: RNA regulatory element
Genomes: Francisella tularensis subsp. tularensis SCHU S4 (1 genes); Francisella philomiragia subsp. philomiragia ATCC 25017 (7 genes); Francisella novicida FTE (1 genes)

Regulated gene orthologs, most conserved first:
- PF04193 (Predicted thiamine transporter, Francisella-specific): 3 of 3 genomes (FTT_1046c, Fphi_1693, FTE_1169)
- thiC (Thiamin biosynthesis protein ThiC): 1 of 3 genomes (Fphi_0090)
- thiO (Glycine oxidase ThiO (EC 1.4.3.19)): 1 of 3 genomes (Fphi_0089)
- thiS (Sulfur carrier protein ThiS): 1 of 3 genomes (Fphi_1923)
- thiG (Thiazole biosynthesis protein ThiG): 1 of 3 genomes (Fphi_0088)
- thiDE (Phosphomethylpyrimidine kinase (EC 2.7.4.7) / Thiamin-phosphate pyrophosphorylase (EC 2.5.1.3)): 1 of 3 genomes (Fphi_0087)
- thiF (Sulfur carrier protein adenylyltransferase ThiF): 1 of 3 genomes (Fphi_0086)

Biological process: Thiamine biosynthesis
Effector: Thiamine pyrophosphate
Regulator family: RF00059
